Pathway figure: Postulated metabolic pathway of Alpha-PHP and 4F-Alpha-PVP
Paper: Pyrrolidinyl Synthetic Cathinones α-PHP and 4F-α-PVP Metabolite Profiling Using Human Hepatocyte Incubations. Jeremy Carlier, et al. Int J Mol Sci. 2021 Jan;22(1):230. PMC7796222, Figure 5
Candidate Homo sapiens genes, from OCR of the figure and alias matching: F5, F3, F2

Caption: Postulated metabolic pathway of α-PHP and 4F-α-PVP. Double arrow indicates major pathway.
